Acridone alkaloid biosynthesis (KEGG pathway)

3 reactions in ModelSEED biochemistry, ordered through shared intermediates.

1. S-Adenosyl-L-methionine + Anthranilate <=> S-Adenosyl-homocysteine + H+ + N-Methylanthranilate
  S-Adenosyl-L-methionine:anthranilate N-methyltransferase, rxn00725; EC 2.1.1.111
2. ATP + CoA + N-Methylanthranilate <=> PPi + AMP + N-Methylanthraniloyl-CoA
  N-Methylanthranilate:CoA ligase (AMP-forming), rxn05125; EC 6.2.1.-, 6.2.1.32; dG'0 -2.8 +/- 0.4 kcal/mol (eQuilibrator)
3. 3 H+ + 3 Malonyl-CoA + N-Methylanthraniloyl-CoA => H2O + 4 CoA + 3 CO2 + 1,3-Dihydroxy-N-methylacridone
  malonyl-CoA:N-methylanthraniloyl-CoA malonyltransferase (cyclizing), rxn05016; EC 2.3.1.159

Contained in: Biosynthesis of secondary metabolites